Pathway figure: Unfolded protein response (UPR)
Paper: Impaired Capacity to Restore Proteostasis in the Aged Brain after Ischemia: Implications for Translational Brain Ischemia Research. Zhuoran Wang, et al. Neurochem Int. ;127:87-93. PMC6579706, F1
Possible Homo sapiens genes, matched automatically to the figure's text: EIF2A, XBP1, ATF6
Possible Mus musculus genes, matched automatically to the figure's text: Eif2a, Xbp1, Atf6

Caption: Brain ischemia causes endoplasmic reticulum (ER) stress that activates UPR. The UPR pathway has 3 response branches controlled by 3 ER stress sensors – protein kinase R-like ER kinase (PERK), activating transcription factor-6 (ATF6), and inositol-requiring enzyme-1 (IRE1). Dissociation of GRP78/BiP (a major ER chaperone) from the ER stress sensors provides a mechanism to activate the UPR branches. Activation of the PERK branch results in phosphorylation of eukaryotic initiation factor 2?? (eIF2α), which inhibits global protein translation. Activation of the ATF6 and IRE1 branches generates 2 transcriptional factors – short form ATF6 (sATF6) and spliced Xbp1 (XBP1s). These transcriptional factors regulate expression of genes that are involved in the processes of protein folding, ER-associated degradation (ERAD), hexosamine biosynthetic pathway (HBP)/O-linked β-N-acetylglucosamine (O-GlcNAc), and autophagy.
